reuteransucrase
EC 2.4.1.395
Class: Transferases > Glycosyltransferases > Hexosyltransferases
Systematic name: sucrose:alpha-D-glucan 4-alpha/6-alpha-D-glucosyltransferase

## Reaction
- formation of reuteran from sucrose

## Comment
- The glucansucrases transfer a D-glucosyl residue from sucrose to a glucan chain. They are classified based on the linkage of the transferred glucosyl residue. The enzyme, characterized from the lactic acid bacterium Limosilactobacillus reuteri strain 121, catalyses the hydrolysis of sucrose and the transfer of the D-glucose moiety to suitable acceptors (inclduing sucrose), forming the glucan reuteran, which is typical for these strains. The enzyme forms mostly alpha(1->4) glucosidic linkages, but also alpha(1->6) linkages. The presence of maltose significantly accelerate the initial rate of the reaction. See EC 2.4.1.5, dextransucrase.

## Orthologs
- reuteransucrase (gtfO, gtfA, K27185)

## History
- EC 2.4.1.395 created 2023

## References
- Kralj S et al. Molecular characterization of a novel glucosyltransferase from Lactobacillus reuteri strain 121 synthesizing a unique, highly branched glucan with alpha-(1-->4) and alpha-(1-->6) glucosidic bonds. Appl Environ Microbiol 68:4283-91 (2002) PMID:12200277
- Kralj S et al. Biochemical and molecular characterization of Lactobacillus reuteri 121 reuteransucrase. Microbiology (Reading) 150:2099-2112 (2004) PMID:15256553
- Kralj S et al. Highly hydrolytic reuteransucrase from probiotic Lactobacillus reuteri strain ATCC 55730. Appl Environ Microbiol 71:3942-50 (2005) PMID:16000808
